Flumazenil
Rattus norvegicus, Comparative Toxicogenomics Database, MeSH D005442

Interactions in context:
- Flumazenil inhibits the reaction [Ethanol deficiency results in decreased expression of GABRA1 mRNA] (PMID 17403139)
- Flumazenil promotes the reaction [gamma-Aminobutyric Acid results in increased activity of [GABRA1 protein binds to GABRB1 protein]] (PMID 1977069)
- Flumazenil inhibits the reaction [Ethanol deficiency results in increased expression of GABRA4 mRNA] (PMID 17403139)
- Flumazenil inhibits the reaction [Ethanol deficiency results in increased expression of GABRA4 protein] (PMID 17403139)
